MNXR174737: monosaccharide-transporting ATPase

Reaction: H(+) [side 1] + ADP [side 1] + D-oliose [side 1] + phosphate [side 1] = ATP [side 1] + D-oliose [side 2] + H2O [side 1]
Mass and charge balanced. Transport between compartments.
Compounds:
- H(+) (MNXM1; mnx:PROTON), H, charge 1, SMILES [H+]
- ADP (MNXM40333; chebi:456216), C10H12N5O10P2, charge -3, SMILES NC1=NC=NC2=C1N=CN2[C@@H]1O[C@H](COP(=O)([O-])OP(=O)([O-])[O-])[C@@H](O)[C@H]1O
- D-oliose (MNXM48574; metacycM:CPD-13963), C6H12O4, charge 0, SMILES C[C@H]1O[C@H](O)C[C@@H](O)[C@H]1O
- phosphate (MNXM9; chebi:43474), HO4P, charge -2, SMILES [H]OP(=O)([O-])[O-]
- ATP (MNXM3; chebi:30616), C10H12N5O13P3, charge -4, SMILES NC1=NC=NC2=C1N=CN2[C@@H]1O[C@H](COP(=O)([O-])OP(=O)([O-])OP(=O)([O-])[O-])[C@@H](O)[C@H]1O
- H2O (WATER; mnx:WATER), H2O, charge 0, SMILES [H]O[H]
EC numbers: 3.6.3.17 (Transferred entry: 7.5.2.8)

The same reaction in each source database:
- ModelSEED rxn18415 (monosaccharide-transporting ATPase; 3.6.3.17-RXN.ce.metaexp.CPD-13963_CPD-13963; ATP phosphohydrolase (monosaccharide-importing)): H2O [inside] + ATP [inside] + D-oliose [outside] = ADP [inside] + Phosphate [inside] + H+ [inside] + D-oliose [inside]
